MNXR202934: phosphatidylethanolamine phospholipase C

Reaction: a 1,2-diacyl-sn-glycero-3-phosphoethanolamine + H2O = a 1,2-diacyl-sn-glycerol + phosphoethanolamine + H(+)
Mass and charge balanced.
Compounds:
- a 1,2-diacyl-sn-glycero-3-phosphoethanolamine (MNXM1108118; chebi:64612), C7H12NO8P*2, charge 0, SMILES [*]C(=O)OC[C@H](COP(=O)([O-])OCC[NH3+])OC([*])=O
- H2O (WATER; mnx:WATER), H2O, charge 0, SMILES [H]O[H]
- a 1,2-diacyl-sn-glycerol (MNXM1108364; chebi:17815), C5H6O5*2, charge 0, SMILES [*]C(=O)OC[C@H](CO)OC([*])=O
- phosphoethanolamine (MNXM187; chebi:58190), C2H7NO4P, charge -1, SMILES [NH3+]CCOP(=O)([O-])[O-]
- H(+) (MNXM1; mnx:PROTON), H, charge 1, SMILES [H+]
EC numbers: 3.1.4.62 (phosphatidylethanolamine phospholipase C)

The same reaction in each source database:
- Rhea 78951: a 1,2-diacyl-sn-glycero-3-phosphoethanolamine + H2O = phosphoethanolamine + a 1,2-diacyl-sn-glycerol + H(+)
